Organism: Homo sapiens
Source: CORUM
Cell line: HEK293 cells
Purification: coimmunoprecipitation
Reference: PMID 11489900

Subunits (2):
- CASR (calcium sensing receptor): Extracellular calcium-sensing receptor
- GRM5 (glutamate metabotropic receptor 5): Metabotropic glutamate receptor 5

Complex: CASR-GRM5 complex
Functions: G protein-coupled receptor signaling pathway; G protein-coupled glutamate receptor signaling pathway; intracellular signal transduction; calcium ion homeostasis
